Organisms with evidence: Arabidopsis thaliana
Source: PlantCyc 17.0

Steps:
1. H+ + sulfate + ATP <=> adenosine 5'-phosphosulfate + pyrophosphate (EC 2.7.7.4)
   enzyme: sulfate adenylyltransferase [Arabidopsis thaliana], encoded by APS2 (AT1G19920)
   enzyme: ATP sulfurylase [Arabidopsis thaliana], encoded by AT5G43780; located in chloroplast; evidence: PMID 10806350
   enzyme: sulfate adenylyltransferase [Arabidopsis thaliana], encoded by APS1 (AT3G22890); evidence: PMID 8058839. Note: APS1 is primarily recognized for catalyzing the first step in the essential sulfur assimilatory pathway in Arabidopsis thaliana col. However, it has also been shown that over-expression of this enzyme can also lead to increased selenate reduction both in Arabidopsis thaliana col and in Brassica juncea [PMID 9880353, 15941393].
   enzyme: ATP sulfurylase [Arabidopsis thaliana], gene not recorded; located in chloroplast; evidence: PMID 7487067
2. adenosine 5'-phosphosulfate + ATP => H+ + 3'-phosphoadenylyl-sulfate + ADP (EC 2.7.1.25)
   enzyme: APS kinase [Arabidopsis thaliana], encoded by AT4G39940, AT2G14750; evidence: PMID 11488606. Note: APS kinases are small diffusible proteins. All APS kinases that had been studied in vitro exhibited a very high substrate affinity for APS with a Km in the micromolar range. APS kinases are substrate inhibited by APS. Plant APS kinases differ from those of bacteria or fungal by their high contents of cysteine residues. The Arabidopsis genome contains four APS kinases, two of them have been shown functional active. However, since they are both predicted to be located in the plastid, where the product PAPS has an unknown function. PAPS are sulfate donors in sulfation reactions which occur in the cytoplasm. Sulfate esters include such as sulfated flavonols, glucosinolates, plant steroids and phytosulfokines. In vitro assay of the Arabidopsis Akn1 APS kinase showed that thioredoxin is an essential activator. The Arabidopsis Akn1 and Akn2 interact with each other in a yeast two-hybrid system, and possibly form a heterodimer.

Genes (5): APS2, AT5G43780, APS1, AT4G39940, AT2G14750

The pathway described above is: sulfate activation for sulfonation

Identifier: PWY-5340
Pathway class: Metabolite Activation; Sulfur Compound Metabolism
Linked pathways: adenosine 5'-phosphosulfate -> assimilatory sulfate reduction II; 3'-phosphoadenylyl-sulfate -> glucosinolate biosynthesis from homomethionine -> glucosinolate biosynthesis from phenylalanine -> glucosinolate biosynthesis from tryptophan
Expected taxonomic range: Eukaryota; Bacteria
References: PMID 16684499, 9668121, 13851709, 2821345, 8117661, 8180221

Summary:
General Background The sulfonation of biological compounds (sulfoconjugation) is a fundamental metabolic process, in which a sulfate group is added to an oxygen moiety to form a sulfate ester bond. The sulfonation of biomolecules occurs widely and results in a dramatic change in the physicochemical property of the sulfonated compounds. Sulfonated macromolecules such as a glycosaminoglycan, heparin or a glucosinolate are involved in many important processes, such as cell adhesion, hemostasis, the viscoelastic properties of connective tissue, and plant defense mechanisms. The sulfonation of tyrosine residues has been established as a post-translational modification for many secretory and membrane proteins (see MONOMER-12487) and sulfated versions of lipids such as sphingolipids and galactoglycerolipids are found in the brain, peripheral nerves, and reproductive tissues of mammals. In addition, sulfoconjugation is important in the biotransformation of many low molecular weight compounds such as neurotransmitters and hormones, including catecholamines, iodothyronines, and steroids, and in the production of plant secondary metabolites, such as glucosinolates. Another role for sulfonation is the detoxification and removal of drugs and xenobiotics compounds [PMID 9668121]. About This Pathway In the course of sulfonation, inorganic sulfate must be activated prior to being transferred to an acceptor molecule [PMID 13851709]. In many organisms, including plants and mammals, 3'-phosphoadenylyl-sulfate (PAPS) is used as the universal sulfonate donor for all sulfotransferase reactions [PMID 13575436, 6107250]. The activation of inorganic sulfate to form PAPS is achieved by the concerted action of two enzymes. The first step is catalyzed by CPLX0-7428 (also known as ATP-sulfurylase) and involves the reaction of inorganic sulfate with ATP to form adenosine 5'-phosphosulfate (APS) and inorganic pyrophosphate (PPi). This enzyme has an unfavorable equilibrium (Keq ~ 10^-7 M) in the direction of APS formation, and it has been postulated that the reaction is driven by the hydrolysis of PPi by a ubiquitous inorganic pyrophosphatase [PMID 2821345]. In Escherichia coli K12 it was found that the enzymes couples the formation of APS to hydrolysis of GTP [PMID 8117661]. The second step is catalyzed by CPLX0-7428 and involves the reaction of APS with ATP to form PAPS and ADP. It should be mentioned that in plants most of the APS is used for biosynthesis of L-cysteine and L-methionine via the further reduction of APS to sulfide (see sulfate reduction II (assimilatory)). In mammals, however, all of the APS is converted to PAPS and used for sulfonation. In bacteria, fungi, yeast and plants the two enzymes are found as separate polypeptide chains. In mammals the enzymes are physically linked on a single bifunctional protein [PMID 8180221]. For an extensive list of sulfonation reactions using 3'-phosphoadenylyl-sulfate, please look at that compound's page.
